EC 2.7.2.13: glutamate 1-kinase (BRENDA)
Reaction: ATP + L-glutamate = ADP + alpha-L-glutamyl phosphate
Class: Transferases > Transferring phosphorus-containing groups > Phosphotransferases with a carboxy group as acceptor
Synonyms: kinase (phosphorylating), glutamate 1-